Abnormal, Roll change within caste
Key event 564, AOP-Wiki

Level of organisation: Population
Upstream events: Impairment, Learning and memory; Reduced, Antiseptic incorporated in food
Downstream events: Reduced, Brood care; Reduced, Food storage

Part of:
- Nicotinic acetylcholine receptor activation contributes to abnormal role change within the worker bee caste leading to colony death failure 1 (AOP 78, as key event)
- Abnormal role change in worker caste contributes to reduced brood care and leads to colony loss/failure (AOP 82, as key event)
- Decrease Glucose oxidase activity contributes to reduction of antiseptic in food and leads to colony loss/failure (AOP 86, as key event)
- Nicotinic acetylcholine receptor activation contributes to abnormal roll change within the worker bee caste leading to colony loss/failure 2 (AOP 90, as key event)